Regulated entity: 2'-deoxyinosine 5'-phosphate(2-)
Type: small molecule
Organism: Homo sapiens
Identifier: CHEBI:61194

Curated causal relations that act on it:
1. DGUOK (Deoxyguanosine kinase, mitochondrial) up-regulates the quantity of 2'-deoxyinosine 5'-phosphate(2-) (small molecule) by chemical modification.
  Evidence (PMID 17073823; Homo sapiens): DGUOK [dG (deoxyguanosine) kinase] is one of the two mitochondrial deoxynucleoside salvage pathway enzymes involved in precursor synthesis for mtDNA (mitochondrial DNA) replication. DGUOK is responsible for the initial rate-limiting phosphorylation of the purine deoxynucleosides, using a nucleoside triphosphate as phosphate donor.
2. MAPDA (N6-Methyl-AMP deaminase) up-regulates the quantity of 2'-deoxyinosine 5'-phosphate(2-) (small molecule) by chemical modification.
  Evidence (PMID 29884623; Homo sapiens): We show that Arabidopsis thaliana and human cells require an N6-mAMP deaminase (ADAL, renamed MAPDA) to catabolize N6-mAMP to inosine monophosphate in vivo by hydrolytically removing the aminomethyl group.
3. 2'-deoxyinosine (small molecule) up-regulates the quantity of 2'-deoxyinosine 5'-phosphate(2-) (small molecule) as its precursor.
  Evidence (PMID 17073823; Homo sapiens): DGUOK [dG (deoxyguanosine) kinase] is one of the two mitochondrial deoxynucleoside salvage pathway enzymes involved in precursor synthesis for mtDNA (mitochondrial DNA) replication. DGUOK is responsible for the initial rate-limiting phosphorylation of the purine deoxynucleosides, using a nucleoside triphosphate as phosphate donor.
4. N(6)-methyl-dAMP(2-) (small molecule) up-regulates the quantity of 2'-deoxyinosine 5'-phosphate(2-) (small molecule) as its precursor.
  Evidence (PMID 29884623; Homo sapiens): We show that Arabidopsis thaliana and human cells require an N6-mAMP deaminase (ADAL, renamed MAPDA) to catabolize N6-mAMP to inosine monophosphate in vivo by hydrolytically removing the aminomethyl group.